EC 3.1.25.1: deoxyribonuclease (pyrimidine dimer) (BRENDA) (part 1 of 2)
Reaction: endonucleolytic cleavage near pyrimidine dimers to products with 5'-phosphate
Class: Hydrolases > Acting on ester bonds > Site-specific endodeoxyribonucleases that are specific for altered bases
Synonyms: More, endonuclease II, correndonuclease I, correndonuclease II, endodeoxyribonuclease (pyrimidine dimer), nuclease V, bacteriophage T4 endodeoxyribonuclease V, T4 endonuclease V, bacteriophage T4 endodeoxyribonuclease V, nuclease, Escherichia coli UV-endodeoxyribonuclease, Escherichia coli UV endonuclease, excision nuclease UvrABC, excision endonuclease UvrABC, Py-Py-correndonuclease, endonuclease V, T4 Endo V, endonuclease III, bacteriophage T4 endonuclease V, T4N5, UvrABC nuclease, UvrA, UvrB, UvrC, rpS3, ribosomal protein S3, type I AP endonuclease, ApeI

Nakabeppu, Y.; Yamashita, K.; Sekiguchi, M. Purification and characterization of normal and mutant forms of T4 endonuclease V (1982), J. Biol. Chem., 257, 2556-2562.
Organisms: Tequatrovirus T4
Reaction and mechanism: endonucleolytic cleavage near pyrimidine dimers to products with 5'-phosphate (2-step mechanism, pyrimidine dimer-DNA glycosylase and an apurinic/apyrimidinic endonuclease)
Natural substrates and products: DNA + H2O -> ?
Substrates and products: poly(dA)-poly(dT) + H2O -> oligonucleotides (UV-irradiated; product: length is less than 15 nucleotides)
Metals and ions: NaCl (activating); NaCl (optimum for the glycosylase: 25-100 mM)
Inhibitors (-): NaCl (inhibits endonuclease activity)
Source tissue: infected cell (T4 infected)
Molecular weight: 16000 Da (SDS-PAGE)
pH optimum: 6 (pH-optimum of endonuclease activity); 6-8.5 (pH-optimum of glycosylase activity); 6.5 (pH-optimum of endonuclease activity)
Storage: -20°C, addition of an equal value of glycerol
Purification: 4100fold, to homogeneity

Nakatsu, Y.; Nakabeppu, Y.; Sekiguchi, M. Action of T4 endonuclease V on polydeoxyribonucleotides with apyrimidinic or apurinic sites (1982), J. Biochem., 91, 2057-2065.
Organisms: Tequatrovirus T4
Reaction and mechanism: endonucleolytic cleavage near pyrimidine dimers to products with 5'-phosphate (cleavage on the 3'-side of the apyrimidinic site); endonucleolytic cleavage near pyrimidine dimers to products with 5'-phosphate (2-step mechanism, pyrimidine dimer-DNA glycosylase and an apurinic/apyrimidinic endonuclease)
Natural substrates and products: DNA + H2O -> ?
Substrates and products: poly(dA)-poly(dT) + H2O -> oligonucleotides (poly(dA)-poly(dT,dU) treated with uracil-DNA glycosylase, endonuclease acts specifically on double-strands); X174 DNA + H2O -> RFII (UV irradiated RFI of phage X174 containing apurinic sites; product: RFII, i.e. nicked circular DNA)
Inhibitors (-): Mg2+ (in presence of 10 mM MgCl2: 10% of the activity observed in presence of 10 mM EDTA); NaBH4 (inhibits degradation of the glycosylase product, reduces aldehyde moiety of the apyrimidinic sites to alcohol which results in resistance to endonuclease)
Source tissue: infected cell (T4 infected)

Minton, K.; Durphy, M.; Taylor, R.; Friedberg, E.C. The ultraviolet endonuclease of bacteriophage T4. Further characterization (1975), J. Biol. Chem., 250, 2823-2829.
Organisms: Tequatrovirus T4
Reaction and mechanism: endonucleolytic cleavage near pyrimidine dimers to products with 5'-phosphate (cleavage on the 5'-side of dimers)
Natural substrates and products: DNA + H2O -> ?
Substrates and products: E. coli DNA + H2O -> oligonucleotides (single-stranded DNA); E. coli DNA + H2O -> oligonucleotides (UV-irradiated dsDNA); M-13 DNA + H2O -> oligonucleotides (UV-irradiated, single-stranded DNA); T7 DNA + H2O -> oligonucleotides (UV-irradiated)
Inhibitors (-): endonuclease activity not affected by: -SH-group inhibitors, caffeine, tRNA
Molecular weight: 17700 Da (SDS-PAGE); 18000 Da (gel filtration)
pH optimum: 7-8 (pH-optimum of endonuclease activity)
Storage: 4°C, in 10 mM Tris-HCl buffer, pH 8.0, with 3% polyethylene glycol and 0.1 mM EDTA

Recinos , A.; Lloyd, R.S. Site-directed mutagenesis of the T4 endonuclease V gene: role of lysine-130 (1988), Biochemistry, 27, 1832-1838.
Organisms: Tequatrovirus T4
Reaction and mechanism: endonucleolytic cleavage near pyrimidine dimers to products with 5'-phosphate (cleavage on the 3'-side of the apyrimidinic site); endonucleolytic cleavage near pyrimidine dimers to products with 5'-phosphate (2-step mechanism, pyrimidine dimer-DNA glycosylase and an apurinic/apyrimidinic endonuclease)
Natural substrates and products: DNA + H2O -> ?
Substrates and products: E. coli DNA + H2O -> oligonucleotides; native DNA + H2O -> oligonucleotides (E. coli DNA in vivo); pBR322 DNA + H2O -> oligonucleotides (UV-irradiated)
Variants: K130G (diminished capacity to make complete incisions, significantly decreased intracellular accumulation); K130G (low dimer-specific binding activity, AP-endonuclease function several times as efficient as that of the wild-type); K130H (diminished capacity to make complete incisions, slight decreased intracellular accumulation)
Storage: 4°C, stock enzyme-containing cell extracts
Cloning: expressed in Escherichia coli

Stump, D.G.; Lloyd, R.S. Site-directed mutagenesis of the T4 endonuclease V gene: role of tyrosine-129 and -131 in pyrimidine dimer-specific binding (1988), Biochemistry, 27, 1839-1843.
Organisms: Tequatrovirus T4
Reaction and mechanism: endonucleolytic cleavage near pyrimidine dimers to products with 5'-phosphate (2-step mechanism, pyrimidine dimer-DNA glycosylase and an apurinic/apyrimidinic endonuclease)
Natural substrates and products: DNA + H2O -> ?
Substrates and products: native DNA + H2O -> oligonucleotides (E. coli DNA in vivo); pBR322 DNA + H2O -> oligonucleotides (UV-irradiated)
Variants: Y129N (dimer-specific binding and nicking abolished, apurinic-specific nicking abolished); Y131N (in combination with Y129N, dimer-specific binding and nicking abolished, ability for apurinic-specific nicking retained)
Cloning: expressed in Escherichia coli

Morikawa, K.; Tsujimoto, M.; Ikehara, M. Preliminary crystallographic study of pyrimidine dimer-specific excision-repair enzyme from bacteriophage T4 (1988), J. Mol. Biol., 202, 683-684.
Organisms: Tequatrovirus T4
Reaction and mechanism: endonucleolytic cleavage near pyrimidine dimers to products with 5'-phosphate (2-step mechanism, pyrimidine dimer-DNA glycosylase and an apurinic/apyrimidinic endonuclease)
Natural substrates and products: DNA + H2O -> ?
Source tissue: infected cell (T4 infected)
Molecular weight: 16000 Da
pH stability: 7 (stable at pH 7.0 and above, unstable in acidic solution)
Organic solvents: 2-methylpentane (unstable)
Crystal structure: monoclinic space group P2-1, 2.3 A resolution

Dowd, D.R.; Lloyd, R.S. Site-directed mutagenesis of the T4 endonuclease V gene: the role of arginine-3 in the target search (1989), Biochemistry, 28, 8699-8705.
Organisms: Tequatrovirus T4
Reaction and mechanism: endonucleolytic cleavage near pyrimidine dimers to products with 5'-phosphate (cleavage on the 5'-side of dimers); endonucleolytic cleavage near pyrimidine dimers to products with 5'-phosphate (2-step mechanism, pyrimidine dimer-DNA glycosylase and an apurinic/apyrimidinic endonuclease); endonucleolytic cleavage near pyrimidine dimers to products with 5'-phosphate (processive)
Natural substrates and products: DNA + H2O -> ?
Variants: A3D (AP-specific nicking possible, low level of dimer specific nicking); A3E (AP-specific nicking possible, low level of dimer specific nicking); A3K (substantial level of AP- and dimer specific nicking, not processive); A3L (substantial level of AP- and dimer specific nicking, not processive); A3Q (substantial level of AP- and dimer specific nicking, not processive); deletion of Arg 3, only marginal level of AP specificity, no other detectable activity

Gruskin, E.A.; Lloyd, R.S. Molecular analysis of plasmid DNA repair within ultraviolet-irradiated Escherichia coli. I. T4 endonuclease V-initiated excision repair (1988), J. Biol. Chem., 263, 12728-12737.
Organisms: Tequatrovirus T4
Reaction and mechanism: endonucleolytic cleavage near pyrimidine dimers to products with 5'-phosphate (cleavage on the 5'-side of dimers); endonucleolytic cleavage near pyrimidine dimers to products with 5'-phosphate (2-step mechanism, pyrimidine dimer-DNA glycosylase and an apurinic/apyrimidinic endonuclease); endonucleolytic cleavage near pyrimidine dimers to products with 5'-phosphate (processive)
Natural substrates and products: DNA + H2O -> ?
Substrates and products: E. coli plasmid DNA -> oligonucleotides (UV-irradiated)
Source tissue: infected cell (T4 infected)

Inaoka, T.; Ishida, M.; Ohtsuka, E. Affinity of single- or double-stranded oligodeoxyribonucleotides containing a thymine photodimer for T4 endonuclease V (1989), J. Biol. Chem., 264, 2609-2614.
Organisms: Tequatrovirus T4
Reaction and mechanism: endonucleolytic cleavage near pyrimidine dimers to products with 5'-phosphate (minimum chain length: longer than 10 nucleotides)
Natural substrates and products: DNA + H2O -> ?
Substrates and products: DNA 14mer containing a TT-dimer + H2O -> ?; DNA 18mer containing a TT-dimer + H2O -> ?; oligodeoxyribonucleotides -> oligonucleotides (UV-irradiated, 14mer and 18mer, single-stranded oligomers are a poorer substrate than the corresponding duplexes)
KM: 0.000009 mM for DNA 18mer containing a TT-dimer; 0.000019 mM for DNA 14mer containing a TT-dimer
kcat: 0.0183 s-1 for DNA 18mer containing a TT-dimer; 0.02 s-1 for DNA 14mer containing a TT-dimer
Molecular weight: 16000 Da (SDS-PAGE)
pH optimum: 6-8.5 (pH-optimum of glycosylase activity); 6.5 (pH-optimum of endonuclease activity)
Cloning: synthetic gene, expressed in Escherichia coli

Ishida, M.; Kanamori, Y.; Hori, N.; Inaoka, T.; Ohtsuka, E. In vitro and in vivo activities of T4 endonuclease V mutants altered in the C-terminal aromatic region (1990), Biochemistry, 29, 3817-3821.
Organisms: Tequatrovirus T4
Reaction and mechanism: endonucleolytic cleavage near pyrimidine dimers to products with 5'-phosphate (cleavage on the 5'-side of dimers); endonucleolytic cleavage near pyrimidine dimers to products with 5'-phosphate (2-step mechanism, pyrimidine dimer-DNA glycosylase and an apurinic/apyrimidinic endonuclease)
Natural substrates and products: DNA + H2O -> ?
Substrates and products: DNA 14mer containing a TT-dimer + H2O -> ?; oligodeoxyribonucleotides -> oligonucleotides (14mer containing a TT-dimer, duplex)
KM: 0.000015 mM for DNA 14mer containing a TT-dimer (WT-enzyme and T127M)
kcat: 0.00833 s-1 for DNA 14mer containing a TT-dimer (T127M); 0.0183 s-1 for DNA 14mer containing a TT-dimer (WT-enzyme)
Variants: DELTAC127 (C127-truncated, total loss of activity); K130L (almost same activity as wild-type); T127M (almost same activity as wild-type, Km value in the same order as that of wild-type); W128A (total loss of activity); W128S (only slight activity remains); Y129A (total loss of activity); Y131A (only slight activity remains); Y132A (only slight activity remains)
Stability: addition of 8 M urea leads to denaturation
Purification: T127M

Makino, F.; Tanooka, H.; Sekiguchi, M. Action of T4 endonuclease V on DNA containing various photoproducts (1977), J. Biochem., 82, 1567-1573.
Organisms: Tequatrovirus T4
Reaction and mechanism: endonucleolytic cleavage near pyrimidine dimers to products with 5'-phosphate (cleavage on the 5'-side of dimers)
Natural substrates and products: DNA + H2O -> ?
Substrates and products: not: 5-thyminyl-5,6-dihydrothymine-containing DNA; psoralen-mediated interstrand cross-links; PBS1 DNA -> oligonucleotides (UV irradiated, contains uracil instead of thymine); SPO1 DNA -> oligonucleotides (UV irradiated, contains 5-hydroxymethyluracil instead of thymine)
Purification: 3500fold

Sato, K.; Sekiguchi, M. Studies on temperature-dependent ultraviolet light-sensitive mutants of bacteriophage T4: the structural gene for T4 endonuclease V (1976), J. Mol. Biol., 102, 15-26.
Organisms: Tequatrovirus T4
Natural substrates and products: DNA + H2O -> ?
Specific activity: 0.00063 µmol/min/mg (endonuclease from T4 mutant strain F794, partially purified); 0.00167 µmol/min/mg
Thermal stability: 42 °C (7% of activity lost after 10 min); 42 °C (T4 mutant strains: F794 shows 77% inactivation of endonuclease after 2 min whereas F431, F821 and T4D show 7% inactivation after 10 min)
Purification: WT-enzyme: 300fold, enzyme from mutant strain F794: partially purified

Nakabeppu, Y.; Sekiguchi, M. Physical association of pyrimidine dimer DNA glycosylase and apurinic/apyrimidinic DNA endonuclease essential for repair of ultraviolet-damaged DNA (1981), Proc. Natl. Acad. Sci. USA, 78, 2742-2746.
Organisms: Tequatrovirus T4
Reaction and mechanism: endonucleolytic cleavage near pyrimidine dimers to products with 5'-phosphate (cleavage on the 5'-side of dimers); endonucleolytic cleavage near pyrimidine dimers to products with 5'-phosphate (2-step mechanism, pyrimidine dimer-DNA glycosylase and an apurinic/apyrimidinic endonuclease)
Natural substrates and products: DNA + H2O -> ?
Substrates and products: not: DNA damaged by 4-nitroquinoline-N-oxide or methyl methanesulfonate; poly(dA)-poly(dT) + H2O -> oligonucleotides (UV-irradiated); T4 DNA -> oligonucleotides (UV-irradiated)
Molecular weight: 16000 Da (SDS-PAGE, gel filtration)
pH optimum: 6-8.5 (pH-optimum of glycosylase activity); 6.5 (pH-optimum of endonuclease activity)
Thermal stability: 42 °C (glycosylase activity decreases linearly: loss of 4% of activity per min); 42 °C (endonuclease activity decreases by 50% after 3 min, after 20 min ca. 25% of activity remains)
Purification: to homogeneity
Application: analysis

Riazuddin, S.; Grossman, L. Micrococcus luteus correndonucleases. I. resolution and purification of two endonucleases specific for DNA containing pyrimidine dimers (1977), J. Biol. Chem., 252, 6280-6286.
Organisms: Micrococcus luteus
Natural substrates and products: DNA + H2O -> ?
Substrates and products: not: x-irradiated, psoralen-crosslinked or alkylated DNA; X174 DNA + H2O -> RFII (UV-irradiated, denatured DNA: substrate for Py-Py correndonuclease I only); X174 DNA + H2O -> RFII (UV irradiated RFI of phage X174 containing apurinic sites)
Metals and ions: NaCl (activating); NaCl (optimum for Py-Py correndonuclease I: 50 mM supplemented with 10 mM Tris-HCl); potassium phosphate (activating, optimum for Py-Py correndonuclease I: 50 mM supplemented with 10 mM Tris-HCl)
Activators (+): rATP (stimulates Py-Py correndonuclease I activity); Tris-HCl (optimum for Py-Py correndonuclease I: 10 mM supplemented with 50 mM NaCl or potassium phosphate); Tris-HCl (optimum for Py-Py correndonuclease II: 10 mM)
Inhibitors (-): Ca2+ (inhibits both Py-Py correndonucleases); EDTA (inhibits Py-Py correndonuclease II at concentrations above 20 mM); KCl (Py-Py correndonuclease II loses 75% of activity in presence of 100 mM); Mg2+ (Py-Py correndonuclease II loses 75% of activity in presence of 15 mM); NaCl (Py-Py correndonuclease II loses 75% of activity in presence of 100 mM); Zn2+ (inhibits both Py-Py correndonucleases)
Molecular weight: 11000-15000 Da (Py-Py correndonucleases I and II)
pH optimum: 7-7.4 (Py-Py correndonucleases I and II)
pH range: 4-10 (Py-Py correndonucleases I and II, no activity below or above these values)
Thermal stability: 55 °C (Py-Py correndonuclease I loses 20% of activity after 5 min, Py-Py correndonuclease II loses more than 75% of activity after 5 min)
Storage: -20°C, in 50% glycerol, complete inactivation in 3-4 weeks; in liquid nitrogen, for minimal inactivation; in liquid nitrogen, for minimal inactivation, freeze-thawing does not inactivate either Py-Py correndonuclease

Riazuddin, S.; Grossman, L. Micrococcus luteus correndonucleases. II. Mechanism of action of two endonucleases specific for DNA containing pyrimidine dimers (1977), J. Biol. Chem., 252, 6287-6293.
Organisms: Micrococcus luteus
Reaction and mechanism: endonucleolytic cleavage near pyrimidine dimers to products with 5'-phosphate (cleavage on the 5'-side of dimers); endonucleolytic cleavage near pyrimidine dimers to products with 5'-phosphate (minimum chain length: longer than 10 nucleotides); endonucleolytic cleavage near pyrimidine dimers to products with 5'-phosphate (Py-Py correndonuclease I creates a terminus which is more single-stranded in character than that produced by Py-Py correndonuclease II)
Natural substrates and products: DNA + H2O -> ?
Substrates and products: E. coli DNA + H2O -> oligonucleotides (UV-irradiated dsDNA); Haemophilus influenzae DNA + H2O -> oligonucleotides (UV irradiated); Micrococcus luteus DNA + H2O -> oligonucleotides (UV irradiated); poly(dA)-poly(dT) + H2O -> oligonucleotides (in Tris buffer); poly(dI)-poly(dC) + H2O -> oligonucleotides (UV irradiated, in 50 mM phosphate or 10 mM Tris-HCl supplemented with 100 mM NaCl); X174 DNA + H2O -> RFII (UV irradiated RFI of phage X174 containing apurinic sites)

Riazuddin, S.; Grossman, L. Micrococcus luteus correndonucleases. III. Evidence for involvement in repair in vivo of two endonucleases specific for DNA containing pyrimidine dimers (1977), J. Biol. Chem., 252, 6294-6298.
Organisms: Micrococcus luteus
Reaction and mechanism: endonucleolytic cleavage near pyrimidine dimers to products with 5'-phosphate (for DNA repair the combined action of Py-Py correndonuclease I and II is necessary)
Natural substrates and products: DNA + H2O -> ?
Substrates and products: X174 DNA + H2O -> RFII

Braun, A.G.; Radman, M.; Grossman, L. Enzymatic repair of DNA: Sites of hydrolysis by the Escherichia coli endonuclease specific for pyrimidine dimers (correndonuclease II) (1976), Biochemistry, 15, 4116-4120.
Organisms: Escherichia coli
Reaction and mechanism: endonucleolytic cleavage near pyrimidine dimers to products with 5'-phosphate (cleavage on the 5'-side of dimers)
Natural substrates and products: DNA + H2O -> ?
Substrates and products: bacteriophage lambda DNA + H2O -> oligonucleotides (UV irradiated); E. coli DNA + H2O -> oligonucleotides (UV-irradiated dsDNA)
Storage: -20°C, addition of an equal value of glycerol, 1 ml aliquots

Riazuddin, S. Purification and properties of pyrimidine dimer specific endonucleases from Micrococcus luteus (1980), Methods Enzymol., 65, 185-191.
Organisms: Micrococcus luteus
Reaction and mechanism: endonucleolytic cleavage near pyrimidine dimers to products with 5'-phosphate (minimum chain length: longer than 10 nucleotides); endonucleolytic cleavage near pyrimidine dimers to products with 5'-phosphate (Py-Py correndonuclease I creates a terminus which is more single-stranded in character than that produced by Py-Py correndonuclease II); endonucleolytic cleavage near pyrimidine dimers to products with 5'-phosphate (dsDNA is an effective substrate vor Py-Py correndonucleases I and II, only correndonuclease I can degrade ssDNA); endonucleolytic cleavage near pyrimidine dimers to products with 5'-phosphate (for DNA repair the combined action of Py-Py correndonuclease I and II is necessary)
Natural substrates and products: DNA + H2O -> ?
Substrates and products: not: OsO4-treated DNA; not: x-irradiated, psoralen-crosslinked or alkylated DNA; X174 DNA + H2O -> RFII (UV irradiated RFI of phage X174 containing apurinic sites)
Metals and ions: potassium phosphate (activating, optimum for Py-Py correndonuclease I: 50 mM supplemented with 10 mM Tris-HCl)
Activators (+): Tris-HCl (optimum for Py-Py correndonuclease I: 10 mM supplemented with 50 mM NaCl or potassium phosphate); Tris-HCl (optimum for Py-Py correndonuclease II: 10 mM)
Inhibitors (-): KCl (Py-Py correndonuclease II loses 75% of activity in presence of 100 mM); Mg2+ (Py-Py correndonuclease II loses 75% of activity in presence of 15 mM); NaCl (Py-Py correndonuclease II loses 75% of activity in presence of 100 mM)
pH optimum: 7-7.4 (Py-Py correndonucleases I and II)
Thermal stability: 55 °C (Py-Py correndonuclease I loses 20% of activity after 5 min, Py-Py correndonuclease II loses more than 75% of activity after 5 min)
Storage: -20°C, in 50% glycerol, complete inactivation in 3-4 weeks

Friedberg, E.C.; Ganesan, A.K.; Seawell, P.C. Purification and properties of a pyrimidine dimer-specific endonuclease from E. coli infected with bacteriophage T4 (1980), Methods Enzymol., 65, 191-201.
Organisms: Tequatrovirus T4
Natural substrates and products: DNA + H2O -> ?
Substrates and products: ColE1 DNA + H2O -> oligonucleotides (UV-irradiated, superhelical); E. coli DNA + H2O -> oligonucleotides (single-stranded DNA); E. coli DNA + H2O -> oligonucleotides (UV-irradiated dsDNA); glycosylated DNA + H2O -> oligonucleotides (UV-irradiated, cleaves also nonglycosylated DNA); not: 5-thyminyl-5,6-dihydrothymine-containing DNA; not: DNA exposed to ionizing radiation, methyl methane sulfonate, nitrogen mustard, mitomycin C, 4-nitroquinoline-1-oxide; PBS1 DNA -> oligonucleotides (UV irradiated, contains uracil instead of thymine); SPO1 DNA -> oligonucleotides (UV irradiated, contains 5-hydroxymethyluracil instead of thymine); superhelical DNA + H2O -> oligonucleotides (UV-irradiated, cleaves also linear DNA)
Metals and ions: Mg2+ (slight stimulation); Mn2+ (slight stimulation)
Inhibitors (-): p-chloromercuribenzoate (70-80% inhibition in presence of 0.0004 M); p-chloromercuriphenylsulfonic acid (20-25% inhibition in presence of 0.0001 M)
Source tissue: infected cell (T4 infected)
Molecular weight: 18000 Da (PAGE, gel filtration)
Storage: -12°C, in 12% glycerol, inactivates the enzyme; 4°C, in 50 mM Tris-HCl, pH 7.5, containing 10% ethylene glycol or 3% polyethylene glycol, storage for several months; freezing, leads to inactivation
Purification: 100-300fold, extensive purification, attempts to concentrate the enzyme preparation by Aquacide II or Sephadex G50 powder results in loss of activity, UV-DNA-cellulose chromatography, hydroxyapatite chromatography, gel filtration through Sephadex or CM-Sephadex as well as sedimentation in sucrose density gradients results in loss of activity if used after phosphocellulose chromatography, enzyme is more stable in fractions containing large amounts of protein like bovine serum albumin

Valerie, K. Replacing tryptophan-128 of T4 endonuclease V with a serine residue results in decreased enzymatic activity in vitro and in vivo (1995), Nucleic Acids Res., 23, 3764-3770.
Organisms: Tequatrovirus T4
Reaction and mechanism: endonucleolytic cleavage near pyrimidine dimers to products with 5'-phosphate (cleavage on the 5'-side of dimers); endonucleolytic cleavage near pyrimidine dimers to products with 5'-phosphate (2-step mechanism, pyrimidine dimer-DNA glycosylase and an apurinic/apyrimidinic endonuclease)
Natural substrates and products: DNA + H2O -> ?
Substrates and products: poly(dA)-poly(dT) + H2O -> oligonucleotides (UV-irradiated)
Source tissue: infected cell (T4 infected)
Purification: WT-enzyme and W128S

Latham, K.A.; Lloyd, R.S. T4 endonuclease V, perspectives on catalysis (1994), Ann. N. Y. Acad. Sci., 726, 181-197.
Organisms: Tequatrovirus T4
Reaction and mechanism: endonucleolytic cleavage near pyrimidine dimers to products with 5'-phosphate (specific for cis-syn cyclobutane pyrimidine dimers); endonucleolytic cleavage near pyrimidine dimers to products with 5'-phosphate (cleavage on the 5'-side of dimers); endonucleolytic cleavage near pyrimidine dimers to products with 5'-phosphate (salt concentrations of more than 40 mM cause the endonuclease V to shift into a distributive search mechanism instead of the processive mechanism); endonucleolytic cleavage near pyrimidine dimers to products with 5'-phosphate (2-step mechanism, pyrimidine dimer-DNA glycosylase and an apurinic/apyrimidinic endonuclease); endonucleolytic cleavage near pyrimidine dimers to products with 5'-phosphate (processive); endonucleolytic cleavage near pyrimidine dimers to products with 5'-phosphate (beta-elimination mechanism, imino intermediate)
Natural substrates and products: DNA + H2O -> ?
Substrates and products: not: unirradiated or heat-denatured DNA
Inhibitors (-): CH2O (total inhibition if 4.4 methylations per molecule are present); NaBH4 (leads to a covalently linked enzyme-substrate product); NaCN (reacts with imino intermediate); NaCNBH3 (total inhibition if 4.4 methylations per molecule are present)
Post-translational modification: side-chain modification (methylation, after treatment with CH2O and NaCNBH3, N-terminal alpha-amino group is preferentially methylated, glycosylase and endonuclease activity are reduced to 20% if 0.8 methylations are present per enzyme molecule, with 4.4 methyl groups per enzyme both nicking and DNA-binding are abolished)
Variants: A26Q (not processive); A3K (substantial level of AP- and dimer specific nicking, not processive); A3L (substantial level of AP- and dimer specific nicking, not processive); A3Q (substantial level of AP- and dimer specific nicking, not processive); E23D (no detectable N-glycosylase activity on pyrimidine dimers, partial retention of AP-lyase activity); E23Q (no detectable N-glycosylase activity on pyrimidine dimers, loss of AP-lyase activity); G133D (impaired ability to bind dimer-containing DNA); K130G (low dimer-specific binding activity, AP-endonuclease function several times as efficient as that of the wild-type); K130H (low dimer-specific binding activity, wild-type lyase activity, reduced glycosylase activity); K33Q (in combination with A26Q, not processive); insertion of Gly between the first 2 amino acids, lack of dimer-specific glycosylase and nicking activity; T2P (lack of dimer-specific glycosylase and nicking activity); T2S (wild-type level of dimer-specific glycosylase and nicking activity); T2V (intermediate activity level of dimer-specific glycosylase and nicking activity); W128S (wild-type glycosylase but virtually no AP-lyase activity); Y129N; Y131N (in combination with Y129N, wild-type lyase activity retained, diminished dimer-specific binding and N-glycosylase activity)
Molecular weight: 16000 Da
pH optimum: 6-8.5 (pH-optimum of glycosylase activity); 6.5 (pH-optimum of endonuclease activity)
Cloning: expressed in Escherichia coli

Kibitel, J.T.; Yee, V.; Yarosh, D.B. Enhancment of ultraviolet-DNA repair in denV-gene transfectants and T4 endonuclease V-liposome recipients (1991), Photochem. Photobiol., 54, 753-760.
Organisms: Tequatrovirus T4
Natural substrates and products: DNA + H2O -> ?
Cloning: transfected into human repair-proficient fibroblasts, repair deficient xeroderma pigmentosa fibroblasts and wild-type CHO hamster cells

Shiota, S.; Nakayama, H. UV endonuclease of Micrococcus luteus, a cyclobutane pyrimidine dimer-DNA glycosylase/abasic lyase: Cloning and characterization of the gene (1997), Proc. Natl. Acad. Sci. USA, 94, 593-598.
Organisms: Micrococcus luteus
Reaction and mechanism: endonucleolytic cleavage near pyrimidine dimers to products with 5'-phosphate (beta-elimination mechanism, imino intermediate)
Natural substrates and products: DNA + H2O -> ?
Substrates and products: oligodeoxyribonucleotides -> oligonucleotides (50-bp)
Molecular weight: 17120 Da (amino acid calculation); 18000 Da (SDS-PAGE)
Cloning: expressed in Escherichia coli

Piersen, C.E.; Prince, M.A.; Augustine, M.L.; Dodson, M.L.; Lloyd, R.S. Purification and cloning of Micrococcus luteus ultraviolet endonuclease, an N-glycosylase/abasic lyase that proceeds via an imino enzyme-DNA intermediate (1995), J. Biol. Chem., 270, 23475-23484.
Organisms: Micrococcus luteus
Reaction and mechanism: endonucleolytic cleavage near pyrimidine dimers to products with 5'-phosphate (specific for cis-syn cyclobutane pyrimidine dimers); endonucleolytic cleavage near pyrimidine dimers to products with 5'-phosphate (processive); endonucleolytic cleavage near pyrimidine dimers to products with 5'-phosphate (beta-elimination mechanism, imino intermediate)
Natural substrates and products: DNA + H2O -> ?
Substrates and products: not: substrates containing a trans-syn-I, (6-4), or Dewar thymine dimer, a 5,6-dihydrouracil lesion or an A:G or A:C mismatch; oligodeoxyribonucleotides -> oligonucleotides (dimer containing 49mer)
Inhibitors (-): NaBH4 (complexes are formed at a concentration of more than 10 mM NaBH4; leads to a covalently linked enzyme-substrate product); NaCN (50% inhibition occurs in presence of around 6 mM NaCN; reacts with imino intermediate)
Molecular weight: 29310-30340 Da (cloning identified an open reading frame with two stop codons encoding for two enzymes with these calculated masses)

Ahn, H.C.; Ohkubo, T.; Iwai, S.; Morikawa, K.; Lee, B.J. Interaction of T4 endonuclease V with DNA: importance of the flexible loop regions in protein-DNA interaction (2003), J. Biol. Chem., 278, 30985-30992.
Organisms: Tequatrovirus T4
Protein: P04418
Reaction and mechanism: endonucleolytic cleavage near pyrimidine dimers to products with 5'-phosphate (substrate recognition mechanism: 2 flexible loops are involved in binding and scanning along DNA duplex to search for thymidine dimers within UV-damaged DNA, residues Arg22, Glu23, Thr88 are involved in DNA binding and catalysis, and the regions of Lys45-Phe60 and Lys86-Asp92 are involved in DNA binding and scanning)
Substrates and products: DNA + H2O -> ? (excision of pyrimidine dimers produced within duplex DNA by UV radiation, specific for thymine-dimers, interaction with wild-type and duplex DNA, overview); enzyme binds to wild-type and damaged DNA
Variants: E23Q (enzyme mutant-substrate complex structure)
Subunits: determination of secondary structure derived from crystal structure
Names used: T4 Endo V; T4 endonuclease V

Morikawa, K.; Shirakawa, M. Three-dimensional structural views of damaged-DNA recognition: T4 endonuclease V, E. coli Vsr protein, and human nucleotide excision repair factor XPA (2000), Mutat. Res., 460, 257-275.
Organisms: Tequatrovirus T4
Reaction and mechanism: endonucleolytic cleavage near pyrimidine dimers to products with 5'-phosphate (damaged DNA substrate recognition mechanism, 2 distinct catalytic activities: cleavage of the glycosyl bond at the 5'side of pyrimidine dimer and subsequent scission of the phosphodiester bond at the 3' position of an abasic site through beta-elimination, the enzyme also scans nontarget sequences to search for lesions in DNA duplexes, glycosylase active site involves the catalytic residues Arg3, Glu23, Arg22, and Arg26 and the amino terminus which forms an imino-covalent intermediate with C1' of the 5' side of the thymidine-dimer)
Natural substrates and products: DNA + H2O -> ? (first reaction step of the repair pathway to excise pyrimidine-dimers)
Substrates and products: DNA + H2O -> ? (excision of thymine dimers produced within duplex DNA by UV radiation)
Variants: E23D (active site mutant, retains full substrate binding ability but shows complex structure differences, crystal structure determination with a bound DNA duplex in comparison to the wild-type enzyme); E23Q (active site mutant, retains full substrate binding ability but shows complex structure differences, crystal structure determination with a bound DNA duplex in comparison to the wild-type enzyme); R3Q (active site mutant, retains full substrate binding ability but shows complex structure differences, crystal structure determination with a bound DNA duplex in comparison to the wild-type enzyme)
Subunits: the 2 enzyme activities are located in one compact domain consisting of 3 alpha helices and a connecting loop
Crystal structure: purified recombinant enzyme and mutants in complex with DNA containing a thymidine-dimer, X-ray diffraction structure determination and analysis at 1.45-1.6 A and 2.75 A resolution, the latter by molecular replacement method
Cloning: overexpression in Escherichia coli
Purification: recombinant from Escherichia coli
Names used: bacteriophage T4 endodeoxyribonuclease V; endodeoxyribonuclease (pyrimidine dimer); T4 Endo V; T4 endonuclease V